Organism: Cupriavidus taiwanensis (strain DSM 17343 / BCRC 17206 / CCUG 44338 / CIP 107171 / LMG 19424 / R1) (Ralstonia taiwanensis (strain LMG 19424))

Sub-pathway: L-tryptophan from chorismate
Step 4 of 5: Indole-3-glycerol phosphate synthase, gene trpC (RALTA_A2775), UniProt B3R703, EC 4.1.1.48
  1-(2-carboxyphenylamino)-1-deoxy-D-ribulose 5-phosphate + H(+) = (1S,2R)-1-C-(indol-3-yl)glycerol 3-phosphate + CO2 + H2O [RHEA:23476]
  Evidence for the pathway: by sequence model
Step 5 of 5: Tryptophan synthase alpha chain, gene trpA (RALTA_A2110), UniProt B3R113, EC 4.2.1.20
  (1S,2R)-1-C-(indol-3-yl)glycerol 3-phosphate + L-serine = D-glyceraldehyde 3-phosphate + L-tryptophan + H2O [RHEA:10532]
  Evidence for the pathway: by sequence model

Pathway: L-tryptophan biosynthesis (amino-acid biosynthesis) in Cupriavidus taiwanensis (strain DSM 17343 / BCRC 17206 / CCUG 44338 / CIP 107171 / LMG 19424 / R1) (Ralstonia taiwanensis (strain LMG 19424)).
